AMP biosynthesis via salvage pathway in Salmonella arizonae (strain ATCC BAA-731 / CDC346-86 / RSK2980)

Class: Purine metabolism

Sub-pathway: AMP from adenine
Step 1 of 1: Adenine phosphoribosyltransferase, gene apt (SARI_02450), UniProt A9MLY9, EC 2.4.2.7
  AMP + diphosphate = 5-phospho-alpha-D-ribose 1-diphosphate + adenine [RHEA:16609]
  Location: Cytoplasm
  Function: Catalyzes a salvage reaction resulting in the formation of AMP, that is energically less costly than de novo synthesis.
  Evidence for the pathway: by sequence model
